Organism: Corynebacterium aurimucosum ATCC 700975
Source: RegPrecise 3
Regulator type: Transcription factor
Regulation mode: repressor
Size: 2 genes in 2 operons
Method: comparative genomics reconstruction; positions are relative to the first gene's start codon

Regulated operons:
- accBC. Site: ATGTGAAGGTATCCTCATGT at -78 (score 5.7). Genes: accBC (cauri_0555): Biotin carboxylase of acetyl-CoA carboxylase (EC 6.3.4.14) / Biotin carboxyl carrier protein of acetyl-CoA carboxylase.
- accD1. Site: ACATGACTATTTCCTCACAT at -2 (score 5.7). Genes: accD1 (cauri_0563): Propionyl-CoA carboxylase beta chain (EC 6.4.1.3).

Regulon: FasR regulon
Biological process: Fatty acid biosynthesis
Regulator family: TetR
Regulator locus tag: cauri_2074
Regulog: FasR - Corynebacteriaceae
